Regulated entity: AKAP5
Type: protein
Organism: Homo sapiens
Identifier: P24588
Protein name: A-kinase anchor protein 5

Curated causal relations that act on it:
ZDHHC2 (Palmitoyltransferase ZDHHC2) up-regulates the activity of AKAP5 by palmitoylation at Cys36 (KEKASMLcFKRRKKA), Cys129 (KSRLKIPcIKFPRGP).
  Evidence (PMID 25589740; Rattus norvegicus, E-18 rat primary hippocampal neuron): Here, we report that the recycling endosome-resident palmitoyl acyltransferase DHHC2 interacts with and palmitoylates AKAP79/150 to regulate these plasticity signaling mechanisms